Compound: N-Benzylphthalimide
KEGG compound C14263
Also called: 2-Benzylisoindole-1,3-dione

## Properties
Formula: C15H11NO2
Exact mass: 237.0790
Mol weight: 237.25

## Cross-references
CAS: 2142-01-0
PubChem: 17395263
ChEBI: 34866
J-GLOBAL: J149.454F
